Regulon: PrpR regulon
Organism: Geobacter sp. FRC-32
Source: RegPrecise 3
Regulator type: Transcription factor
Regulation mode: repressor
Size: 3 genes in 1 operons
Method: comparative genomics reconstruction; positions are relative to the first gene's start codon
Biological process: Methylcitrate utilization
Effector: 2-methylcitrate
Regulator family: GntR/Others
Regulator locus tag: Geob_0515
Regulog: PrpR - Desulfuromonadales

Regulated operons:
- prpR-prpC-ach. Sites: AATGTCGACACT at -84 (score 4.8); GGTGTCGACACT at -11 (score 4.4). Genes: prpR (Geob_0515): Propionate catabolism transcriptional regulator, GntR family; prpC (Geob_0514): 2-methylcitrate synthase (EC 2.3.3.5); ach (Geob_0513): Acetyl-CoA hydrolase (EC 3.1.2.1).
